Working model of IR activation in rod photoreceptor cells
Rhodopsin-Regulated Insulin Receptor Signaling Pathway in Rod Photoreceptor Neurons. Raju V.S. Rajala, et al. Mol Neurobiol. ;42(1):39-47. PMC2962609, Figure 10

Working model of IR activation in rod photoreceptor cells. The IR activation in photoreceptor cells requires the photobleaching of rhodopsin but not transducin signaling. Light-activated IR is subsequently associated with PI3K, a cell survival factor and thus regulates the downstream survival pathway. R*, photoactivated rhodopsin.
